A pathway curated in 14 organisms.

Members:
- Hyaluronan synthase 2 (EC 2.4.1.212), 7 proteins: [hyaluronan](n) + UDP-N-acetyl-alpha-D-glucosamine = N-acetyl-beta-D-glucosaminyl-(1->4)-[hyaluronan](n) + UDP + H(+); N-acetyl-beta-D-glucosaminyl-(1->4)-[hyaluronan](n) + UDP-alpha-D-glucuronate = [hyaluronan](n+1) + UDP + H(+)
- Hyaluronan synthase (EC 2.4.1.212), 6 proteins: [hyaluronan](n) + UDP-N-acetyl-alpha-D-glucosamine = N-acetyl-beta-D-glucosaminyl-(1->4)-[hyaluronan](n) + UDP + H(+); N-acetyl-beta-D-glucosaminyl-(1->4)-[hyaluronan](n) + UDP-alpha-D-glucuronate = [hyaluronan](n+1) + UDP + H(+)
- Hyaluronan synthase 1 (EC 2.4.1.212), 4 proteins: [hyaluronan](n) + UDP-N-acetyl-alpha-D-glucosamine = N-acetyl-beta-D-glucosaminyl-(1->4)-[hyaluronan](n) + UDP + H(+); N-acetyl-beta-D-glucosaminyl-(1->4)-[hyaluronan](n) + UDP-alpha-D-glucuronate = [hyaluronan](n+1) + UDP + H(+)
- Hyaluronan synthase 3 (EC 2.4.1.212), 4 proteins: [hyaluronan](n) + UDP-N-acetyl-alpha-D-glucosamine = N-acetyl-beta-D-glucosaminyl-(1->4)-[hyaluronan](n) + UDP + H(+); N-acetyl-beta-D-glucosaminyl-(1->4)-[hyaluronan](n) + UDP-alpha-D-glucuronate = [hyaluronan](n+1) + UDP + H(+)

Pathway: hyaluronan biosynthesis (glycan biosynthesis).
